Pentose phosphate pathway in Arabidopsis thaliana (Mouse-ear cress)

Class: Carbohydrate degradation

Member: Transketolase-1, chloroplastic, gene TKL-1 (At3g60750), UniProt Q8RWV0, EC 2.2.1.1
  D-sedoheptulose 7-phosphate + D-glyceraldehyde 3-phosphate = aldehydo-D-ribose 5-phosphate + D-xylulose 5-phosphate [RHEA:10508]
  Cofactors: Mg(2+), Ca(2+), Mn(2+), Co(2+), thiamine diphosphate
  Location: Plastid, chloroplast stroma
  Evidence for the pathway: curator inference
Member: Transketolase-2, chloroplastic, gene TKL-2 (At2g45290), UniProt F4IW47, EC 2.2.1.1
  D-sedoheptulose 7-phosphate + D-glyceraldehyde 3-phosphate = aldehydo-D-ribose 5-phosphate + D-xylulose 5-phosphate [RHEA:10508]
  Cofactors: Mg(2+), Ca(2+), Mn(2+), Co(2+), thiamine diphosphate
  Location: Plastid, chloroplast thylakoid membrane. Plastid, chloroplast stroma
  Evidence for the pathway: curator inference

Sub-pathway: D-ribose 5-phosphate from D-ribulose 5-phosphate (non-oxidative stage)
Step 1 of 1: Probable ribose-5-phosphate isomerase 1, gene RPI1 (At1g71100), UniProt Q9C998, EC 5.3.1.6
  aldehydo-D-ribose 5-phosphate = D-ribulose 5-phosphate [RHEA:14657]
  Location: Cytoplasm
Step 1 of 1: Probable ribose-5-phosphate isomerase 2, gene RPI2 (At2g01290), UniProt Q9ZU38, EC 5.3.1.6
  aldehydo-D-ribose 5-phosphate = D-ribulose 5-phosphate [RHEA:14657] PMID:19744161
  Location: Cytoplasm
Step 1 of 1: Probable ribose-5-phosphate isomerase 3, chloroplastic, gene RPI3 (At3g04790), UniProt Q9S726, EC 5.3.1.6
  aldehydo-D-ribose 5-phosphate = D-ribulose 5-phosphate [RHEA:14657]
  Location: Plastid, chloroplast
Step 1 of 1: Probable ribose-5-phosphate isomerase 4, chloroplastic, gene RPI4 (At5g44520), UniProt Q9FI13, EC 5.3.1.6
  aldehydo-D-ribose 5-phosphate = D-ribulose 5-phosphate [RHEA:14657]
  Location: Plastid, chloroplast
  Function: Catalyzes the reversible conversion of ribose-5-phosphate to ribulose 5-phosphate.

Sub-pathway: D-ribulose 5-phosphate from D-glucose 6-phosphate (oxidative stage)
Step 1 of 3: Glucose-6-phosphate 1-dehydrogenase 1, chloroplastic, gene G6PD1 (At5g35790), UniProt Q43727, EC 1.1.1.49
  D-glucose 6-phosphate + NADP(+) = 6-phospho-D-glucono-1,5-lactone + NADPH + H(+) [RHEA:15841] PMID:15634201
  Regulation: Regulated by metabolites. Post-translationally inactivated by cysteine-mediated redox modification via the ferredoxin-thioredoxin system in the light and this avoids futile cycles with photosynthetic CO2 fixation.
  Location: Plastid, chloroplast stroma. Peroxisome
  Evidence for the pathway: curator inference
Step 1 of 3: Glucose-6-phosphate 1-dehydrogenase 2, chloroplastic, gene G6PD2 (At5g13110), UniProt Q9FY99, EC 1.1.1.49
  D-glucose 6-phosphate + NADP(+) = 6-phospho-D-glucono-1,5-lactone + NADPH + H(+) [RHEA:15841] PMID:15634201
  Regulation: Regulated by metabolites. Post-translationally inactivated by cysteine-mediated redox modification via the ferredoxin-thioredoxin system in the light and this avoids futile cycles with photosynthetic CO2 fixation.
  Location: Plastid, chloroplast stroma
  Evidence for the pathway: curator inference
Step 1 of 3: Glucose-6-phosphate 1-dehydrogenase 3, chloroplastic, gene G6PD3 (At1g24280), UniProt Q8L743, EC 1.1.1.49
  D-glucose 6-phosphate + NADP(+) = 6-phospho-D-glucono-1,5-lactone + NADPH + H(+) [RHEA:15841] PMID:15634201
  Regulation: Regulated by metabolites. Post-translationally inactivated by cysteine-mediated redox modification via the ferredoxin-thioredoxin system in the light and this avoids futile cycles with photosynthetic CO2 fixation.
  Location: Plastid, chloroplast stroma
  Evidence for the pathway: curator inference
Step 1 of 3: Glucose-6-phosphate 1-dehydrogenase 5, cytoplasmic, gene G6PD5 (At3g27300), UniProt Q9LK23, EC 1.1.1.49
  D-glucose 6-phosphate + NADP(+) = 6-phospho-D-glucono-1,5-lactone + NADPH + H(+) [RHEA:15841] PMID:15634201
  Regulation: Regulated by metabolites.
  Location: Cytoplasm, cytosol
  Evidence for the pathway: curator inference
Step 1 of 3: Glucose-6-phosphate 1-dehydrogenase 6, cytoplasmic, gene G6PD6 (At5g40760), UniProt Q9FJI5, EC 1.1.1.49
  D-glucose 6-phosphate + NADP(+) = 6-phospho-D-glucono-1,5-lactone + NADPH + H(+) [RHEA:15841] PMID:15634201
  Regulation: Regulated by metabolites.
  Location: Cytoplasm, cytosol
  Evidence for the pathway: curator inference
Step 2 of 3: Probable 6-phosphogluconolactonase 1, gene PGL1 (At1g13700), UniProt Q9LMX8, EC 3.1.1.31
  6-phospho-D-glucono-1,5-lactone + H2O = 6-phospho-D-gluconate + H(+) [RHEA:12556]
  Location: Cytoplasm, cytosol
  Evidence for the pathway: curator inference
Step 2 of 3: Probable 6-phosphogluconolactonase 2, gene PGL2 (At3g49360), UniProt Q8LG70, EC 3.1.1.31
  6-phospho-D-glucono-1,5-lactone + H2O = 6-phospho-D-gluconate + H(+) [RHEA:12556]
  Location: Cytoplasm, cytosol
  Function: Catalyzes the hydrolysis of 6-phosphogluconolactone to 6-phosphogluconate.
  Evidence for the pathway: curator inference
Step 2 of 3: 6-phosphogluconolactonase 3, chloroplastic, gene PGL3 (At5g24400), UniProt Q84WW2, EC 3.1.1.31
  6-phospho-D-glucono-1,5-lactone + H2O = 6-phospho-D-gluconate + H(+) [RHEA:12556] PMID:19457984
  Location: Plastid, chloroplast. Peroxisome
  Function: Catalyzes the hydrolysis of 6-phosphogluconolactone to 6-phosphogluconate (PubMed:19457984). Involved in the regulation of cellular redox state; enzymatic activity is required for this function (PubMed:19457984). Required for sugar-dependent expression of nitrate assimilation genes in the nucleus of root cells (PubMed:23621281).
  Evidence for the pathway: curator inference
Step 2 of 3: Probable 6-phosphogluconolactonase 4, gene PGL4 (At5g24410), UniProt Q9FIN1, EC 3.1.1.31
  6-phospho-D-glucono-1,5-lactone + H2O = 6-phospho-D-gluconate + H(+) [RHEA:12556]
  Location: Cytoplasm, cytosol
  Evidence for the pathway: curator inference
Step 2 of 3: Probable 6-phosphogluconolactonase 5, gene PGL5 (At5g24420), UniProt Q8LEV7, EC 3.1.1.31
  6-phospho-D-glucono-1,5-lactone + H2O = 6-phospho-D-gluconate + H(+) [RHEA:12556]
  Location: Cytoplasm, cytosol
  Function: Catalyzes the hydrolysis of 6-phosphogluconolactone to 6-phosphogluconate.
  Evidence for the pathway: curator inference
Step 3 of 3: 6-phosphogluconate dehydrogenase, decarboxylating 1, chloroplastic, gene PGD1 (At1g64190), UniProt Q9SH69, EC 1.1.1.44
  6-phospho-D-gluconate + NADP(+) = D-ribulose 5-phosphate + CO2 + NADPH [RHEA:10116]
  Location: Plastid, chloroplast. Cytoplasm, cytosol
  Function: Catalyzes the oxidative decarboxylation of 6-phosphogluconate to ribulose 5-phosphate and CO(2), with concomitant reduction of NADP to NADPH.
  Evidence for the pathway: curator inference
Step 3 of 3: 6-phosphogluconate dehydrogenase, decarboxylating 2, gene PGD2 (At3g02360), UniProt Q9FWA3, EC 1.1.1.44
  6-phospho-D-gluconate + NADP(+) = D-ribulose 5-phosphate + CO2 + NADPH [RHEA:10116] PMID:26941195
  Location: Cytoplasm, cytosol. Peroxisome
  Evidence for the pathway: curator inference
Step 3 of 3: 6-phosphogluconate dehydrogenase, decarboxylating 3, chloroplastic, gene PGD3 (At5g41670), UniProt Q9FFR3, EC 1.1.1.44
  6-phospho-D-gluconate + NADP(+) = D-ribulose 5-phosphate + CO2 + NADPH [RHEA:10116]
  Location: Plastid, chloroplast. Cytoplasm, cytosol
  Function: Catalyzes the oxidative decarboxylation of 6-phosphogluconate to ribulose 5-phosphate and CO(2), with concomitant reduction of NADP to NADPH.
  Evidence for the pathway: curator inference
